Organism: Synechococcus sp. (strain JA-3-3Ab) (Cyanobacteria bacterium Yellowstone A-Prime)

Member: Cobyric acid synthase, gene cobQ (CYA_2678), UniProt Q2JRG5
  Function: Catalyzes amidations at positions B, D, E, and G on adenosylcobyrinic A,C-diamide. NH(2) groups are provided by glutamine, and one molecule of ATP is hydrogenolyzed for each amidation.
  Evidence for the pathway: by sequence model

Pathway: adenosylcobalamin biosynthesis (cofactor biosynthesis) in Synechococcus sp. (strain JA-3-3Ab) (Cyanobacteria bacterium Yellowstone A-Prime).
